bZIP transcription factor complex, ATF4-CEBPG
Organism: Homo sapiens
Complex Portal accession: CPX-6527
Also called: ATF4-CEBPG transcription factor complex
Assembly: Heterodimer

Transcription factor complex which binds to a specific DNA consensus sequence to regulate transcription. The DNA recognition sequence depends on the composition of the bZIP dimer with the complex either binding to the preferred region of one of the partners or to a novel bZIP cognate site. ATF4 acts both as a regulator of normal cellular processes and also coordinates the general retrograde response to stress, acting downstream of the integrated stress response signaling pathways to decrease global translation.

Properties: Dimerization is mediated by the basic leucine-zipper (bZIP) 60-80 amino acid domain, consisting of a highly conserved DNA binding basic region and a more diversified leucine zipper dimerization region. The latter domain adopts an alpha helical structure where leucine, or leucine-like, side chains line up on the same side of the helix and interact with the alpha helix of the leucine zipper of the other family member to enable dimer formation. DNA binding specificity appears to be linked to low-affinity binding sites which guide transcription factors to their cognate target sites.

Gene Ontology: nucleus (GO:0005634); regulation of transcription by RNA polymerase II (GO:0006357); RNA polymerase II transcription regulatory region sequence-specific DNA binding (GO:0000977); DNA-binding transcription factor activity, RNA polymerase II-specific (GO:0000981); RNA polymerase II transcription regulator complex (GO:0090575); integrated stress response signaling (GO:0140467)

Components:
- ATF4 (Cyclic AMP-dependent transcription factor ATF-4, UniProt P18848), 1 copy
- CEBPG (CCAAT/enhancer-binding protein gamma, UniProt P53567), 1 copy

hu.MAP: huMAP3_08961.1, huMAP3_10600.1
Evidence: physical interaction evidence used in manual assertion (ECO:0000353); intact:EBI-26586215
References: PMID 23661758, PMID 28186491, PMID 28566324